MNXR161264: Phospholipid: diacylglycerol acyltransferase (16:1(9Z)/20:5(5Z,8Z,11Z,14Z,17Z)/20:5(5Z,8Z,11Z,14Z,17Z))

Reaction: 1,2-Diacyl-sn-glycerol(16:1(9Z)/20:5(5Z,8Z,11Z,14Z,17Z)) (MNXM1091529) + Phosphatidylcholine(18:1(9Z)/20:5(5Z,8Z,11Z,14Z,17Z)) (MNXM1093773) = 1-18:1(9Z)-2-lysophosphatidylcholine (MNXM1091652) + Triacylglycerol (16:1(9Z)/20:5(5Z,8Z,11Z,14Z,17Z)/20:5(5Z,8Z,11Z,14Z,17Z)) (MNXM1094210)
Not balanced or not checked.
Compounds:
- 1,2-Diacyl-sn-glycerol(16:1(9Z)/20:5(5Z,8Z,11Z,14Z,17Z)) (MNXM1091529; biggM:12dgr1619Z205n3)
- Phosphatidylcholine(18:1(9Z)/20:5(5Z,8Z,11Z,14Z,17Z)) (MNXM1093773; biggM:pc1819Z205n3)
- 1-18:1(9Z)-2-lysophosphatidylcholine (MNXM1091652; biggM:1agpc181)
- Triacylglycerol (16:1(9Z)/20:5(5Z,8Z,11Z,14Z,17Z)/20:5(5Z,8Z,11Z,14Z,17Z)) (MNXM1094210; biggM:tag1619Z205n3205n3)

The same reaction in each source database:
- BiGG PLDAGAT_HDE_EPA_EPA_PC_5_c (Phospholipid: diacylglycerol acyltransferase (16:1(9Z)/20:5(5Z,8Z,11Z,14Z,17Z)/20:5(5Z,8Z,11Z,14Z,17Z))): 1-18:1(9Z)-2-lysophosphatidylcholine + Triacylglycerol (16:1(9Z)/20:5(5Z,8Z,11Z,14Z,17Z)/20:5(5Z,8Z,11Z,14Z,17Z)) = 1,2-Diacyl-sn-glycerol(16:1(9Z)/20:5(5Z,8Z,11Z,14Z,17Z)) + Phosphatidylcholine(18:1(9Z)/20:5(5Z,8Z,11Z,14Z,17Z))
